Operon: sqhC to sodF operon
Species: Bacillus subtilis 168
Database: SubtiWiki

Genes in order:
1. sqhC (BSU_19320): squalene-hopene cyclase
2. sodF (BSU_19330): superoxide dismutase

Sigma factor: sigE
